One subsystem of Smallbone2013 - Yeast metabolic model with modular rate law (BioModels BIOMD0000000472), a genome-scale metabolic model of Saccharomyces cerevisiae S288C: 7 reactions.
The model assigns no subsystems; reactions are grouped by the KEGG pathway of their KEGG reaction, so a group may be only a fragment of its pathway.

Boundary reactions, extracellular, both ways: ammonium; D-glucose; phosphate; sulphate; oxygen.
Boundary reactions, cell, leaves the system: carbon dioxide; formate.

Subsystem: Transport reactions